EC 6.1.1.17: glutamate-tRNA ligase (BRENDA) (part 1 of 6)
Reaction: ATP + L-glutamate + tRNAGlu = AMP + diphosphate + L-glutamyl-tRNAGlu
Class: Ligases > Forming carbon-oxygen bonds > Ligases forming aminoacyl-tRNA and related compounds
Synonyms: Glutamyl-tRNA synthetase, Glutamyl tRNA synthetase, Glutamyl-transfer ribonucleate synthetase, Glutamyl-transfer RNA synthetase, Glutamyl-transfer ribonucleic acid synthetase, Glutamate-tRNA synthetase, Glutamic acid translase, GluRS, Glutamic acid tRNA ligase, Glutaminyl-tRNA synthetase, More, Glutamate--tRNA ligase, P85, GluRSAt, GluRS1, tRNA modifying enzyme, glutamyl-Q tRNAASp synthetase, YadB, GluRS2, ERS, surface-exposed glutamyl tRNA synthetase, GtS, glutamyl-prolyl tRNA synthetase, EPRS, Ers2, discriminating GluRS, D-GluRS, TM1351, GltX, glutamyl-prolyl-tRNA synthetase, bifunctional glutamate/proline-tRNA ligase, bifunctional aminoacyl-tRNA synthetase, Ec-GluRS, glutamyl-tRNAsynthetase
BRENDA pathways: glutamate and glutamine metabolism; proline metabolism
KEGG pathways: Aminoacyl-tRNA biosynthesis; Biosynthesis of secondary metabolites; Microbial metabolism in diverse environments; Porphyrin metabolism
MetaCyc pathways: tRNA charging; tetrapyrrole biosynthesis I (from glutamate)

Protein:
- Bos taurus, Mus musculus, Rattus norvegicus, Sinorhizobium meliloti, Geobacillus stearothermophilus, Geobacillus stearothermophilus 168T, Chlamydomonas reinhardtii, Cyanidium caldarium, Escherichia coli, Hordeum vulgare, Thermus thermophilus HB8 / ATCC 27634 / DSM 579, Saccharomyces cerevisiae, Bacillus subtilis, Caesalpinia bondue, Hemerocallis fulva, Vigna radiata var. radiata, Aeropyrum pernix, Archaeoglobus fulgidus, Methanocaldococcus jannaschii, Methanococcus thermoautotrophicum, Methanosarcina mazei, Pyrococcus horikoshii, Saccharolobus solfataricus, Bacillus subtilis 168T, Saccharomyces cerevisiae RS453, Trypanosoma brucei, Homo sapiens, Schizosaccharomyces pombe, Thermotoga maritima, Thermotoga maritima TM1351, Acidithiobacillus ferrooxidans, Helicobacter pylori, Plasmodium falciparum, Methanothermobacter thermautotrophicus [Walker 1983, Norcum 1989, Sivaram 1988, Laberge 1989, Breton 1990, Chen 1990, Houghton 1989, Dorion 1993, Willows 1995, Nureki 1992, Simos 1996, Chang 1990, Liu 1993, Lapointe 1972a, Lapointe 1972b, Lapointe 1972c, Lea 1972, Powers 1978, Kern 1979a, Kern 1979b, Kern 1979c, Kern 1980, Kern 1981, Kohda 1983, Hara-Yokoyama 1984]
- further papers [Schön 1988, Bothra 1997, Kim 1998, Pelchat 1998, Sekine 1999, Nunez 2004, Santoro 2003, Pelchat 1999, Graindorge 2005, Rinehart 2004, Bernier 2005, Dubois 2004, Balg 2007, Gustilo 2007, Saha 2008, Jia 2008, Paul 2009, Dasgupta 2009, Nagao 2009, Ito 2010, Katz 2010, Balg 2010, Mailu 2013, O'Donoghue 2011, Chongdar 2014]
- further papers [Young 2016]
- GluRS1; Helicobacter pylori, Helicobacter pylori GluRS1 [Lee 2004, Salazar 2003]
- Trp-; Bacillus subtilis, Bacillus subtilis 168 [Proulx 1983, Proulx 1985]
- enzyme forms: GuRSP and GluRSE; Triticum aestivum [Ratinaud 1983, Thomes 1983]
- enzyme has dual substrate specificity for L-glutamate and L-proline, enzyme is part of a large aminoacyl-tRNA synthetases complex; Oryctolagus cuniculus [Norcum 1999]
- isoform GluRS2; Helicobacter pylori [Chang 2009]
- isozyme 2; Helicobacter pylori [Nunez 2004]
- mutants encoding GluRS variants altered in the 98C-138C segment; Escherichia coli [Liu 1995]
- no glutaminyl-tRNA synthetase activity found in crude extract, but a specific aminotransferase activity that changes Glu-tRNAGln to Gln-tRNAGln; Sinorhizobium meliloti [Gagnon 1996]
- non-discriminating enzyme form; Chlamydia trachomatis [Raczniak 2001]
- overexpressed in Escherichia coli; wild-type and mutant enzymes; Thermus thermophilus [Nureki 1992]
- overproducing strain DH5alpha(pLQ7612); Escherichia coli [Lin 1992]
- pure enzyme; Escherichia coli [Desjardins 1998]
- pure recombinant enzyme from overproducing strain DH5alpha; Escherichia coli [Madore 1999]
- several strains and cultivars, overview, gene gltX; Streptococcus pneumoniae [Mizrachi Nebenzahl 2007]
- strain ATCC 23270, isoform 1 and 2, genes gltX1 and gltX2; Acidithiobacillus ferrooxidans [Nunez 2004]
- strain ATCC 23270, two isozymes GluRS1 and GluRS2; Acidithiobacillus ferrooxidans [Levican 2007]
- strain MRE-600 and overproducing strain HS7611; Escherichia coli [Lapointe 1985]
- strain PCC 7601, gene gltX; Tolypothrix sp. [Luque 2006]
- the YadB protein displays 34% identity with the catalytic core of glutamy-tRNA synthetase but lacks the anticodon-binding domain; Escherichia coli [Blaise 2004]
- wild-type and mutant enzymes; Thermus thermophilus [Tateno 1995, Nureki 1995, Liu 1993, Kohda 1983, Hara-Yokoyama 1984, Hara-Yokoyama 1986]
- yadB gene encodes a truncated GluRS that lacks the C-terminal third of the protein and, consequently the anticodon binding domain; Escherichia coli [Salazar 2004]
- yellow pigment mutant C-2A'; Tetradesmus obliquus [Vothknecht 1994]
- At5g26710 (O82462); Arabidopsis thaliana [Day 1998]
- BBOV_IV010640 (A7AS98) (Mo7 biological clone); Babesia bovis [Pedroni 2012]
- EPRS1 (P07814); Homo sapiens [Lee 2016]
- Eprs1 (Q8CGC7); Mus musculus, Mus musculus C57BL/6 [Lee 2016]
- gltX (O26157); Methanobacterium thermoautotrophicus [Grant 2013]
- gltX (P04805); Escherichia coli [Saha 2009, Chongdar 2015, Blais 2015]
- gltX (P27000); Thermus thermophilus [Sekine 2003, Sekine 2006, Black Pyrkosz 2010]
- gltX (P27000) (discriminating enzyme form, purified recombinant enzyme from overexpressing Escherichia coli strain JM109(DE3)); Thermus thermophilus [Sekine 2001]
- gltX (P9WFV9); Mycobacterium tuberculosis, Mycobacterium tuberculosis H37Rv [Paravisi 2009]
- gltX (Q9XCL6); Pseudomonas aeruginosa, Pseudomonas aeruginosa ATCC 15692 / DSM 22644 / CIP 104116 / JCM 14847 / LMG 12228 / 1C / PRS 101 / PAO1 [Hu 2015]
- GUS1 (P46655); Saccharomyces cerevisiae, Saccharomyces cerevisiae ATCC 204508 / S288c [Simader 2006a, Simader 2006b, Hadd 2014]
- Os10g0369000 (Q8S5M6); Oryza sativa Japonica Group [Yang 2018]

Reaction and mechanism:
- ATP + L-glutamate + tRNAGlu = AMP + diphosphate + L-glutamyl-tRNAGlu (ATP and tRNAGlu bind randomly to the free enzyme, whereas glutamate binds only to the ternary enzyme-tRNAGlu-ATP complex. After interconversion of the quarternary enzyme-substrate complex the end-products dissociate in the order: diphosphate, AMP, Glu-tRNA); Escherichia coli [Kern 1981]
- ATP + L-glutamate + tRNAGlu = AMP + diphosphate + L-glutamyl-tRNAGlu (a two-step reaction , in the first step, the enzyme condenses the cognate amino acid and ATP, forming an aminoacyl-adenylate intermediate with a diphosphate as the leaving group. This reaction is reversible in the absence of the tRNA. In the absence of tRNAGlu, ATP binding by GluRS is nonproductive because the alpha-phosphate of ATP and the alpha-carboxyl groups of Glu are positioned too far apart for a reaction to occur. The presence of tRNAGlu causes conformational changes surrounding the ATP binding site, allowing ATP to bind in the productive state, which moves the alpha-phosphate of the ATP closer to the alpha-carboxyl groups of Glu, allowing the reaction for the formation of the glutamyl-AMP intermediate to occur); Pseudomonas aeruginosa [Hu 2015]
- ATP + L-glutamate + tRNAGlu = AMP + diphosphate + L-glutamyl-tRNAGlu (aminoacylation reaction via a two-step mechanism involving a very unstable aa-AMP intermediate); Escherichia coli [Blais 2015]
- ATP + L-glutamate + tRNAGlu = AMP + diphosphate + L-glutamyl-tRNAGlu (catalytic site structure, substrate binding and reaction mechanism); Thermus thermophilus [Sekine 2003]
- ATP + L-glutamate + tRNAGlu = AMP + diphosphate + L-glutamyl-tRNAGlu (concerted mechanism); Escherichia coli [Lapointe 1972b]
- ATP + L-glutamate + tRNAGlu = AMP + diphosphate + L-glutamyl-tRNAGlu (random binding of ATP and L-glutamate to the enzyme-tRNA complex); Mycobacterium tuberculosis [Paravisi 2009]
- ATP + L-glutamate + tRNAGlu = AMP + diphosphate + L-glutamyl-tRNAGlu (the major recognition element of the tRNAGlu is U at position 34); Escherichia coli [Madore 1999]
- ATP + L-glutamate + tRNAGlu = AMP + diphosphate + L-glutamyl-tRNAGlu (the transfer of amino acid to tRNA is accompanied by the protonation of AMP to H-AMP. Subsequent migration of proton to water reduces the stability of the complex and loosens the interface both in the presence and in the absence of AMP. The subsequent undocking of AMP or tRNA then proceeds along thermodynamically competitive pathways. Release of the tRNA acceptor stem is further accelerated by the deprotonation of the alpha-ammonium group on the charging amino acid. The proposed general base is Glu41); Thermus thermophilus [Black Pyrkosz 2010]

Natural substrates and products:
- GluRS plays a major role in regulating the cellular level of heme, aminoacylation of tRNAGlu correlates with the demand of heme, a transcriptional mechanism might control the level of GluRS1 in cells grown in Fe2+, under growth conditions in which cells do not require Glu-tRNA, as precursor for heme biosynthesis, up to 85% of GluRS1 is dispensable, but no major detrimental effect in the cell growth is observed. Thus, GluRS2 and the remaining 15% of the activity of GluRS1 are sufficient to provide the Glu-tRNA substrates for protein synthesis; Acidithiobacillus ferrooxidans [Levican 2007]
- GtS is an age-dependent Streptococcus pneumoniae antigen and is a surface-located adhesin that is capable of inducing a partially protective immune response against Streptococcus pneumoniae in mice, overview; Streptococcus pneumoniae [Mizrachi Nebenzahl 2007]
- no charging of Escherichia coli tRNAGln by enzyme mutant Q373R; Bacillus subtilis [Nunez 2004]
- regulation of gltX expression, overview, the gene glxT encoding the enzyme is involved in regulation of other genes's expression, mechanisms, overview; Tolypothrix sp. [Luque 2006]
- the glutamyl-prolyl tRNA synthetase determines the specificity of the heterotetrameric GAIT complex suppressing translation of selected mRNAs in interferon-gamma-activated monocytic cells by binding to a 3' UTR element in target mRNAs, critical role of EPRS WHEP domains in targeting and regulating GAIT complex binding to RNA, mechanism, overview. The enzyme is essential in regulating inflammatory gene expression; Homo sapiens [Jia 2008]
- the recombinant wild-type enzyme is toxic for Escherichia coli, probably due to its charging of both tRNAGlu and tRNAGln; Bacillus subtilis [Pelchat 1998]
- ATP + L-glutamate + tRNAGln -> AMP + diphosphate + L-glutamyl-tRNAGln; Bacillus subtilis, Plasmodium falciparum [Pelchat 1998, Mailu 2013]
- ATP + L-glutamate + tRNAGln -> AMP + diphosphate + L-glutamyl-tRNAGln (enzyme expressed in an Escherichia coli mutant strain, tRNAGln UUG from Escherichia coli); Helicobacter pylori [Nunez 2004]
- ATP + L-glutamate + tRNAGln -> AMP + diphosphate + L-glutamyl-tRNAGln (isozyme 2 expressed in an Escherichia coli mutant strain, tRNAGln UUG from Escherichia coli); Acidithiobacillus ferrooxidans [Nunez 2004]
- ATP + L-glutamate + tRNAGln(CUG) -> AMP + diphosphate + L-glutamyl-tRNAGln(CUG) (the enzyme shows a significant catalytic preference for tRNAGln(CUG) compared to the less active tRNAGln(UUG)); Methanothermobacter thermautotrophicus [O'Donoghue 2011]
- ATP + L-glutamate + tRNAGln(UUG) -> AMP + diphosphate + L-glutamyl-tRNAGln(UUG) (the enzyme shows a significant catalytic preference for tRNAGln(CUG) compared to the less active tRNAGln(UUG)); Methanothermobacter thermautotrophicus [O'Donoghue 2011]
- ATP + L-glutamate + tRNAGlu -> ? (involved in synthesis of 5-aminolevulinate (a committed and regulated precursor in the chlorophyll biosynthetic pathway)); Cyanidium caldarium, Chlamydomonas reinhardtii [Houghton 1989, Willows 1995, Chang 1990]
- ATP + L-glutamate + tRNAGlu -> AMP + diphosphate + L-glutamyl-tRNAGlu; Chlamydia trachomatis, Bacillus subtilis, Arabidopsis thaliana, Thermus thermophilus, Escherichia coli, Helicobacter pylori, Oryctolagus cuniculus, Saccharolobus solfataricus, Methanocaldococcus jannaschii, Archaeoglobus fulgidus, Pyrococcus horikoshii, Methanosarcina mazei, Aeropyrum pernix, Methanococcus thermoautotrophicum, Bacillus subtilis 168T, Saccharomyces cerevisiae, Streptococcus pneumoniae, Homo sapiens, Babesia bovis, Plasmodium falciparum, Methanobacterium thermoautotrophicus, Methanothermobacter thermautotrophicus, Pseudomonas aeruginosa, Pseudomonas aeruginosa ATCC 15692 / DSM 22644 / CIP 104116 / JCM 14847 / LMG 12228 / 1C / PRS 101 / PAO1, Saccharomyces cerevisiae ATCC 204508 / S288c, Mus musculus, Mus musculus C57BL/6 [Raczniak 2001, Kim 1998, Pelchat 1998, Day 1998, Sekine 2003, Sekine 1999, Madore 1999, Nunez 2004, Norcum 1999, Sekine 2001, Santoro 2003, Pelchat 1999, Simader 2006a, Mizrachi Nebenzahl 2007, Simader 2006b, Gustilo 2007, Sekine 2006, Jia 2008, Pedroni 2012, Mailu 2013, Grant 2013, O'Donoghue 2011, Chongdar 2014, Chongdar 2015, Hu 2015]
- ATP + L-glutamate + tRNAGlu -> AMP + diphosphate + L-glutamyl-tRNAGlu; further papers [Hadd 2014, Lee 2016, Blais 2015]
- ATP + L-glutamate + tRNAGlu -> AMP + diphosphate + L-glutamyl-tRNAGlu (eukaryotic-type discriminating glutamyl-tRNA synthetase, inability to utilize Escherichia coli tRNA as substrate. The enzyme is essential for growth of insect stage Trypanosoma brucei and is responsible for essentially all of the glutamyl-tRNA synthetase activity in cytosol and in mitochondria); Trypanosoma brucei [Rinehart 2004]
- ATP + L-glutamate + tRNAGlu -> AMP + diphosphate + L-glutamyl-tRNAGlu (glutamyl-tRNA, formed by Glu-tRNA synthetase, is a substrate for protein biosynthesis and tetrapyrrole formation by the C5 pathway); Acidithiobacillus ferrooxidans [Levican 2007]
- ATP + L-glutamate + tRNAGlu -> AMP + diphosphate + L-glutamyl-tRNAGlu (isozyme 1 expressed in an Escherichia coli mutant strain, tRNAGlu from Escherichia coli); Acidithiobacillus ferrooxidans [Nunez 2004]
- ATP + L-glutamate + tRNAGlu -> AMP + diphosphate + L-glutamyl-tRNAGlu (recombinant mutant Q373R expressed in Escherichia coli mutant strain, tRNAGlu from Escherichia coli); Bacillus subtilis [Nunez 2004]
- ATP + L-glutamate + tRNAGlu -> AMP + diphosphate + L-glutamyl-tRNAGlu (wild-type enzyme and chimeric mutant cGluGlnRS, overview); Escherichia coli [Saha 2008]
- ATP + L-glutamate + tRNAGlu <=> AMP + diphosphate + L-glutamyl-tRNAGlu; Escherichia coli [Desjardins 1998, Balg 2007]

References:
[Walker 1983] Walker, E.J.; Treacy, G.B.; Jeffrey, P.D. Molecular weights of mitochondrial and cytoplasmic aminoacyl-tRNA synthetases of beef liver and their complexes (1983), Biochemistry, 22, 1934-1941.
[Norcum 1989] Norcum, M.T. Isolation and electron microscopic characterization of the high molecular mass aminoacyl-tRNA synthetase complex from murine erythroleukemia cells (1989), J. Biol. Chem., 264, 15043-15051.
[Sivaram 1988] Sivaram, P.; Vellekamp, G.; Deutscher, M.P. A role for lipids in the functional and structural properties of the rat liver aminoacyl-tRNA synthetase complex (1988), J. Biol. Chem., 263, 18891-18896.
[Laberge 1989] Laberge, S.; Belair, M.; Verreault, A.; Bell, A.W.; Bordeleau, L.M.; Lapointe, J. Purification and partial amino acid sequence of a glutamyl-tRNA synthetase from Rhizobium meliloti (1989), Biochem. Cell Biol., 67, 674-679.
[Gagnon 1996] Gagnon, Y.; Lacoste, L.; Champagne, N.; Lapointe, J. Widespread use of the glu-tRNAGln transamidation pathway among bacteria. A member of the alpha purple bacteria lacks glutaminyl-tRNA synthetase (1996), J. Biol. Chem., 271, 14856-14863.
[Breton 1990] Breton, R.; Watson, D.; Yaguchi, M.; Lapointe, J. Glutamyl-tRNA synthetase of Bacillus subtilis 168T and of Bacillus stearothermophilus. Cloning and sequencing of the gltX genes and comparison with other aminoacyl-tRNA synthetases (1990), J. Biol. Chem., 265, 18248-18255.
[Chen 1990] Chen, M.W.; Jahn, D.; Schon, A.; O'Neill, G.P.O.; Söll, D. Purification and characterization of Chlamydomonas reinhardtii chloroplast glutamyl-tRNA synthetase, a natural misacylating enzyme (1990), J. Biol. Chem., 265, 4054-4057.
[Houghton 1989] Houghton, J.D.; Brown, S.B.; Gough, S.P.; Kannangara, C.G. Biosynthesis of DELTA-aminolevulinate in Cyanidium caldarium: characterization of tRNAGlu ligase, dehydrogenase and glutamate 1-semialdehyde aminotransferase (1989), Carlsberg Res. Commun., 54, 131-143.
[Dorion 1993] Dorion, C.; Chenvert, R.; Lacoste, L.; Lapointe, J. Synthesis of an inhibitor of glutamyl-tRNA synthetase (1993), Bioorg. Med. Chem. Lett., 3, 2699-2702.
[Lin 1992] Lin, S.X.; Brisson, A.; Liu, J.; Roy, P.H.; Lapointe, J. Higher specific activity of the Escherichia coli glutamyl-tRNA synthetase purified to homogeneity by a six-hour procedure (1992), Protein Expr. Purif., 3, 71-74.
[Willows 1995] Willows, R.D.; Kannangara, C.G.; Pontoppidan, B. Nucleotides of tRNA(Glu) involved in recognition by barley chloroplast glutamyl-tRNA synthetase and glutamyl-tRNA reductase (1995), Biochim. Biophys. Acta, 1263, 228-234.
[Nureki 1992] Nureki, O.; Suzuki, K.; Hara-Yokoyama, M.; Kohno, T.; Matsuzawa, H.; Ohta, T.; Shimizu, T.; Morikawa, K.; Miyazawa, T.; Yokoyama, S. Glutamyl-tRNA synthetase from Thermus thermophilus HB8. Molecular cloning of the gltX gene and crystallization of the overproducing protein (1992), Eur. J. Biochem., 204, 465-472.
[Tateno 1995] Tateno, M.; Nureki, O.; Sekine, S.i.; Kaneda, K.; Go, M.; Yokoyama, S. A three-dimensional structure model of the complex of glutamyl-tRNA synthetase and its cognate tRNA (1995), FEBS Lett., 377, 77-81.
[Liu 1995] Liu, J.; Gagnon, Y.; Gauthier, J.; Furenlid, L.; L'Heureux, P.J.; Auger, M.; Nureki, O.; Yokoyama, S.; Lapointe, J. The zinc-binding site of Escherichia coli glutamyl-tRNA synthetase is located in the acceptor-binding domain (1995), J. Biol. Chem., 270, 15162-15169.
[Simos 1996] Simos, G.; Segref, A.; Fasiolo, F.; Hellmuth, K.; Shevchenko, A.; Mann, M.; Hurt, E.C. The yeast protein Arc1p binds to tRNA and functions as a cofactor for the methionyl- and glutamyl-tRNA synthetases (1996), EMBO J., 15, 5437-5448.
[Chang 1990] Chang, T.E.; Wegmann, B.; Wang, W. Purification and characterization of glutamyl-tRNA synthetase. An enzyme involved in chlorophyll biosynthesis (1990), Plant Physiol., 93, 1641-1649.
[Nureki 1995] Nureki, O.; Vassylyev, D.G.; Katayanagi, K.; Shimizu, T.; Sekine, S.i.; Kigawa, T.; Miyazawa, T.; Yokoyama, S.; Morikawa, K. Architectures of class-defining and specific domains of glutamyl-tRNA synthetase (1995), Science, 267, 1958-1965.
[Liu 1993] Liu, J.; Lin, S.X.; Blochet, J.E.; Pezolet, M.; Lapointe, J. The glutamyl-tRNA synthetase of Escherichia coli contains one atom of zinc essential for its native conformation and its catalytic activity (1993), Biochemistry, 32, 11390-11396.
[Lapointe 1972a] Lapointe, J.; Söll, D. Glutamyl transfer ribonucleic acid synthetase of Escherichia coli. Purification and propertiers (1972), J. Biol. Chem., 247, 4966-4974.
[Lapointe 1972b] Lapointe, J.; Söll, D. Glutamyl transfer ribonucleic acid synthetase of Escherichia coli. II. Interaction with intact glutamyl transfer ribonucleic acid (1972), J. Biol. Chem., 247, 4975-4981.
[Lapointe 1972c] Lapointe, J.; Soll, D. Glutamyl transfer ribonucleic acid synthetase of Escherichia coli (1972), J. Biol. Chem., 247, 4982-4985.
[Lea 1972] Lea, P.J.; Fowden, L. Stereospecificity of glutamyl-tRNA synthetase isolated from higher plants (1972), Phytochemistry, 11, 2129-2138.
[Powers 1978] Powers, D.M.; Ginsburg, A. Monomeric structure of glutamyl-tRNA synthetase in Escherichia coli (1978), Arch. Biochem. Biophys., 191, 673-679.
[Kern 1979a] Kern, D.; Potier, S.; Boulanger, Y.; Lapointe, J. The Monomeric glutamyl-tRNA synthetase of Escherichia coli. Purification and relation between its structural and catalytic properties (1979), J. Biol. Chem., 254, 518-524.
[Kern 1979b] Kern, D.; Lapointe, J. The glutamyl-tRNA synthetase of Escherichia coli: substrate-induced protection against its thermal inactivation (1979), Nucleic Acids Res., 7, 501-515.
[Kern 1979c] Kern, D.; Lapointe, J. Glutamyl transfer ribonucleic acid synthetase of Escherichia coli. Effect of alteration of the 5-(methylaminomethyl)-2-thiouridine in the anticodon of glutamic acid transfer ribonucleic acid on the catalytic mechanism (1979), Biochemistry, 18, 5819-5826.
[Kern 1980] Kern, D.; Lapointe, J. The catalytic mechanism of the glutamyl-tRNA synthetase from Escherichia coli. Detection of an intermediate complex in which glutamate is activated (1980), J. Biol. Chem., 255, 1956-1961.
[Kern 1981] Kern, D.; Lapointe, J. The catalytic mechanism of glutamyl-tRNA synthetase of Escherichia coli. A steady-state kinetic investigation (1981), Eur. J. Biochem., 115, 29-38.
[Proulx 1983] Proulx, M.; Duplain, L.; Lacoste, L.; Yaguchi, M.; Lapointe, J. The monomeric glutamyl-tRNA synthetase from Bacillus subtilis 168 and its regulatory factor. Their purification, characterization, and the study of their interaction (1983), J. Biol. Chem., 258, 753-759.
[Ratinaud 1983] Ratinaud, M.H.; Thomes, J.C.; Julien, R. Glutamyl-tRNA synthetases from wheat. Isolation and characterization of three dimeric enzymes (1983), Eur. J. Biochem., 135, 471-477.
[Thomes 1983] Thomes, J.C.; Ratinaud, M.H.; Julien, R. Dimeric glutamyl-tRNA synthetases from wheat. Kinetic properties and functional structures (1983), Eur. J. Biochem., 135, 479-484.
[Kohda 1983] Kohda, D.; Hara, M.; Yokoyama, S.; Miyazawa, T. Aminoacyl-tRNA synthetases from an extreme thermophile, Thermus thermophilus HB8 (1983), Nucleic Acids Symp. Ser., 12, 153-154.
[Hara-Yokoyama 1984] Hara-Yokoyama, M.; Yokoyama, S.; Miyazawa, T. Purification and characterization of glutamyl-tRNA synthetase from an extreme thermophile, Thermus thermophilus HB8 (1984), J. Biochem., 96, 1599-1607.
[Lapointe 1985] Lapointe, J.; Levasseur, S.; Kern, D. Glutamyl-tRNA synthetase from Escherichia coli (1985), Methods Enzymol., 113, 42-49.
[Proulx 1985] Proulx, M.; Lapointe, J. Purification of glutamyl-tRNA synthetase from Bacillus subtilis (1985), Methods Enzymol., 113, 50-54.
[Hara-Yokoyama 1986] Hara-Yokoyama, M.; Yokoyama, S.; Miyazawa, T. Conformation change of tRNAGlu in the complex with glutamyl-tRNA synthetase is required for specific binding of L-glutamate (1986), Biochemistry, 25, 7031-7036.
[Schön 1988] Schön, A.; Söll, D. tRNA specificity of a mischarging aminoacyl-tRNA synthetase: glutamyl-tRNA synthetase from barley chloroplasts (1988), FEBS Lett., 228, 241-244.
[Vothknecht 1994] Vothknecht, U.C.; Senger, H.; Dörnemann, D. Purification and partial characterization of a glutamyl-tRNA synthetase from the unicellular green alga Scenedesmus obliquus, mutant C-2A' (1994), Planta, 192, 256-260.
[Bothra 1997] Bothra, A.K.; Roy, S.; Mandal, C.; Mukhophadhyay, C. Role of zinc in tRNA-acceptor stem binding by glutamyl-tRNA synthetase from E. coli: a molecular modeling study (1997), J. Biomol. Struct. Dyn., 15, 19-25.
[Raczniak 2001] Raczniak, G.; Becker, H.D.; Min, B.; Söll, D. A single amidotransferase forms asparaginyl-tRNA and glutaminyl-tRNA in Chlamydia trachomatis (2001), J. Biol. Chem., 276, 45862-45867.
[Kim 1998] Kim, S.I.; Soll, D. Major identity element of glutamine tRNAs from Bacillus subtilis and Escherichia coli in the reaction with B. subtilis glutamyl-tRNA synthetase (1998), Mol. Cells, 8, 459-465.
[Pelchat 1998] Pelchat, M.; Lacoste, L.; Yang, F.; Lapointe, J. Overproduction of the Bacillus subtilis glutamyl-tRNA synthetase in its host and its toxicity to Escherichia coli (1998), Can. J. Microbiol., 44, 378-381.
[Day 1998] Day, I.S.; Golovkin, M.; Reddy, A.S. Cloning of the cDNA for glutamyl-tRNA synthetase from Arabidopsis thaliana (1998), Biochim. Biophys. Acta, 1399, 219-224.
[Desjardins 1998] Desjardins, M.; Garneau, S.; Desgagnes, J.; Lacoste, L.; Yang, F.; Lapointe, J.; Chenevert, R. Glutamyl adenylate analogs are inhibitors of glutamyl-tRNA synthetase (1998), Bioorg. Chem., 26, 1-13.
[Sekine 2003] Sekine, S.; Nureki, O.; Dubois, D.Y.; Bernier, S.; Chenevert, R.; Lapointe, J.; Vassylyev, D.G.; Yokoyama, S. ATP binding by glutamyl-tRNA synthetase is switched to the productive mode by tRNA binding (2003), EMBO J., 22, 676-688.
[Sekine 1999] Sekine, S.I.; Nureki, O.; Tateno, M.; Yokoyama, S. The identity determinants required for the discrimination between tRNAGlu and tRNAAsp by glutamyl-tRNA synthetase from Escherichia coli (1999), Eur. J. Biochem., 261, 354-360.
[Madore 1999] Madore, E.; Florentz, C.; Giege, R.; Sekine, S.; Yokoyama, S.; Lapointe, J. Effect of modified nucleotides on Escherichia coli tRNAGlu structure and on its aminoacylation by glutamyl-tRNA synthetase. Predominant and distinct roles of the mnm5 and s2 modifications of U34 (1999), Eur. J. Biochem., 266, 1128-1135.
[Nunez 2004] Nunez, H.; Lefimil, C.; Min, B.; Soll, D.; Orellana, O. In vivo formation of glutamyl-tRNA(Gln) in Escherichia coli by heterologous glutamyl-tRNA synthetases (2004), FEBS Lett., 557, 133-135.
[Norcum 1999] Norcum, M.T.; Dignam, J.D. Immunoelectron microscopic localization of glutamyl-/prolyl-tRNA synthetase within the eukaryotic multisynthetase complex (1999), J. Biol. Chem., 274, 12205-12208.
[Sekine 2001] Sekine, S.; Nureki, O.; Shimada, A.; Vassylyev, D.G.; Yokoyama, S. Structural basis for anticodon recognition by discriminating glutamyl-tRNA synthetase (2001), Nat. Struct. Biol., 8, 203-206.
[Santoro 2003] Santoro, S.W.; Anderson, J.C.; Lakshman, V.; Schultz, P.G. An archaebacteria-derived glutamyl-tRNA synthetase and tRNA pair for unnatural amino acid mutagenesis of proteins in Escherichia coli (2003), Nucleic Acids Res., 31, 6700-6709.
[Pelchat 1999] Pelchat, M.; Lapointe, J. In vivo and in vitro processing of the Bacillus subtilis transcript coding for glutamyl-tRNA synthetase, serine acetyltransferase, and cysteinyl-tRNA synthetase (1999), RNA, 5, 281-289.
[Graindorge 2005] Graindorge, J.S.; Senger, B.; Tritch, D.; Simos, G.; Fasiolo, F. Role of Arc1p in the modulation of yeast glutamyl-tRNA synthetase activity (2005), Biochemistry, 44, 1344-1352.
[Rinehart 2004] Rinehart, J.; Horn, E.K.; Wei, D.; Soll, D.; Schneider, A. Non-canonical eukaryotic glutaminyl- and glutamyl-tRNA synthetases form mitochondrial aminoacyl-tRNA in Trypanosoma brucei (2004), J. Biol. Chem., 279, 1161-1166.
[Bernier 2005] Bernier, S.; Dubois, D.Y.; Habegger-Polomat, C.; Gagnon, L.P.; Lapointe, J.; Chenevert, R. Glutamylsulfamoyladenosine and pyroglutamylsulfamoyladenosine are competitive inhibitors of E. coli glutamyl-tRNA synthetase (2005), J. Enzyme Inhib. Med. Chem., 20, 61-67.
[Lee 2004] Lee, J.; Hendrickson, T.L. Divergent anticodon recognition in contrasting glutamyl-tRNA synthetases (2004), J. Mol. Biol., 344, 1167-1174.
[Blaise 2004] Blaise, M.; Becker, H.D.; Keith, G.; Cambillau, C.; Lapointe, J.; Giege, R.; Kern, D. A minimalist glutamyl-tRNA synthetase dedicated to aminoacylation of the tRNAAsp QUC anticodon (2004), Nucleic Acids Res., 32, 2768-2775.
[Salazar 2003] Salazar, J.C.; Ahel, I.; Orellana, O.; Tumbula-Hansen, D.; Krieger, R.; Daniels, L.; Soll, D. Coevolution of an aminoacyl-tRNA synthetase with its tRNA substrates (2003), Proc. Natl. Acad. Sci. USA, 100, 13863-13868.
[Dubois 2004] Dubois, D.Y.; Blaise, M.; Becker, H.D.; Campanacci, V.; Keith, G.; Giege, R.; Cambillau, C.; Lapointe, J.; Kern, D. An aminoacyl-tRNA synthetase-like protein encoded by the Escherichia coli yadB gene glutamylates specifically tRNAAsp (2004), Proc. Natl. Acad. Sci. USA, 101, 7530-7535.
[Salazar 2004] Salazar, J.C.; Ambrogelly, A.; Crain, P.F.; McCloskey, J.A.; Soll, D. A truncated aminoacyl-tRNA synthetase modifies RNA (2004), Proc. Natl. Acad. Sci. USA, 101, 7536-7541.
[Simader 2006a] Simader, H.; Hothorn, M.; Suck, D. Structures of the interacting domains from yeast glutamyl-tRNA synthetase and tRNA-aminoacylation and nuclear-export cofactor Arc1p reveal a novel function for an old fold (2006), Acta Crystallogr. Sect. D, 62, 1510-1519.
[Balg 2007] Balg, C.; Blais, S.P.; Bernier, S.; Huot, J.L.; Couture, M.; Lapointe, J.; Chenevert, R. Synthesis of beta-ketophosphonate analogs of glutamyl and glutaminyl adenylate, and selective inhibition of the corresponding bacterial aminoacyl-tRNA synthetases (2007), Bioorg. Med. Chem., 15, 295-304.
[Mizrachi Nebenzahl 2007] Mizrachi Nebenzahl, Y.; Bernstein, A.; Portnoi, M.; Shagan, M.; Rom, S.; Porgador, A.; Dagan, R. Streptococcus pneumoniae surface-exposed glutamyl tRNA synthetase, a putative adhesin, is able to induce a partially protective immune response in mice (2007), J. Infect. Dis., 196, 945-953.
[Luque 2006] Luque, I.; Andujar, A.; Jia, L.; Zabulon, G.; de Marsac, N.T.; Flores, E.; Houmard, J. Regulated expression of glutamyl-tRNA synthetase is directed by a mobile genetic element in the cyanobacterium Tolypothrix sp. PCC 7601 (2006), Mol. Microbiol., 60, 1276-1288.
[Simader 2006b] Simader, H.; Hothorn, M.; Koehler, C.; Basquin, J.; Simos, G.; Suck, D. Structural basis of yeast aminoacyl-tRNA synthetase complex formation revealed by crystal structures of two binary sub-complexes (2006), Nucleic Acids Res., 34, 3968-3979.
[Levican 2007] Levican, G.; Katz, A.; de Armas, M.; Nunez, H.; Orellana, O. Regulation of a glutamyl-tRNA synthetase by the heme status (2007), Proc. Natl. Acad. Sci. USA, 104, 3135-3140.
[Gustilo 2007] Gustilo, E.M.; Dubois, D.Y.; Lapointe, J.; Agris, P.F. E. coli glutamyl-tRNA synthetase is inhibited by anticodon stem-Loop domains and a minihelix (2007), RNA Biol., 4, 85-92.
[Sekine 2006] Sekine, S.; Shichiri, M.; Bernier, S.; Chenevert, R.; Lapointe, J.; Yokoyama, S. Structural bases of transfer RNA-dependent amino acid recognition and activation by glutamyl-tRNA synthetase (2006), Structure, 14, 1791-1799.
[Saha 2008] Saha, R.; Dasgupta, S.; Basu, G.; Roy, S. A chimeric glutamyl: glutaminyl-tRNA synthetase: implications for evolution (2008), Biochem. J., 15, 449-455.
[Jia 2008] Jia, J.; Arif, A.; Ray, P.S.; Fox, P.L. WHEP domains direct noncanonical function of glutamyl-prolyl tRNA synthetase in translational control of gene expression (2008), Mol. Cell, 29, 679-690.
[Saha 2009] Saha, R.; Dasgupta, S.; Basu, G.; Roy, S. A chimaeric glutamyl:glutaminyl-tRNA synthetase: Implications for evolution (2009), Biochem. J., 417, 449-455.
[Paul 2009] Paul, S.K.; Goldar, M.M.; Yakura, M.; Oowatari, Y.; Kawamukai, M. Glutamyl tRNA synthetases and glutamic acid induce sexual differentiation of Schizosaccharomyces pombe (2009), Biosci. Biotechnol. Biochem., 73, 1339-1347.
[Paravisi 2009] Paravisi, S.; Fumagalli, G.; Riva, M.; Morandi, P.; Morosi, R.; Konarev, P.V.; Petoukhov, M.V.; Bernier, S.; Chenevert, R.; Svergun, D.I.; Curti, B.; Vanoni, M.A. Kinetic and mechanistic characterization of Mycobacterium tuberculosis glutamyl-tRNA synthetase and determination of its oligomeric structure in solution (2009), FEBS J., 276, 1398-1417.
[Dasgupta 2009] Dasgupta, S.; Saha, R.; Dey, C.; Banerjee, R.; Roy, S.; Basu, G. The role of the catalytic domain of E. coli GluRS in tRNAGln discrimination (2009), FEBS Lett., 583, 2114-2120.
[Black Pyrkosz 2010] Black Pyrkosz, A.; Eargle, J.; Sethi, A.; Luthey-Schulten, Z. Exit strategies for charged tRNA from GluRS (2010), J. Mol. Biol., 397, 1350-1371.
[Chang 2009] Chang, K.M.; Hendrickson, T.L. Recognition of tRNAGln by Helicobacter pylori GluRS2 - a tRNAGln-specific glutamyl-tRNA synthetase (2009), Nucleic Acids Res., 37, 6942-6949.
[Nagao 2009] Nagao, A.; Suzuki, T.; Katoh, T.; Sakaguchi, Y.; Suzuki, T. Biogenesis of glutaminyl-mt tRNAGln in human mitochondria (2009), Proc. Natl. Acad. Sci. USA, 106, 16209-16214.
[Ito 2010] Ito, T.; Kiyasu, N.; Matsunaga, R.; Takahashi, S.; Yokoyama, S. Structure of nondiscriminating glutamyl-tRNA synthetase from Thermotoga maritima (2010), Acta Crystallogr. Sect. D, 66, 813-820.
[Katz 2010] Katz, A.; Banerjee, R.; de Armas, M.; Ibba, M.; Orellana, O. Redox status affects the catalytic activity of glutamyl-tRNA synthetase (2010), Biochem. Biophys. Res. Commun., 398, 51-55.
[Balg 2010] Balg, C.; De Mieri, M.; Huot, J.L.; Blais, S.P.; Lapointe, J.; Chenevert, R. Inhibition of Helicobacter pylori aminoacyl-tRNA amidotransferase by chloramphenicol analogs (2010), Bioorg. Med. Chem., 18, 7868-7872.
[Pedroni 2012] Pedroni, M.J.; Luu, T.N.; Lau, A.O. Babesia bovis: a bipartite signal directs the glutamyl-tRNA synthetase to the apicoplast (2012), Exp. Parasitol., 131, 261-266.
[Mailu 2013] Mailu, B.M.; Ramasamay, G.; Mudeppa, D.G.; Li, L.; Lindner, S.E.; Peterson, M.J.; DeRocher, A.E.; Kappe, S.H.; Rathod, P.K.; Gardner, M.J. A nondiscriminating glutamyl-tRNA synthetase in the Plasmodium apicoplast: the first enzyme in an indirect aminoacylation pathway (2013), J. Biol. Chem., 288, 32539-32552.
[Grant 2013] Grant, T.D.; Luft, J.R.; Wolfley, J.R.; Snell, M.E.; Tsuruta, H.; Corretore, S.; Quartley, E.; Phizicky, E.M.; Grayhack, E.J.; Snell, E.H. The structure of yeast glutaminyl-tRNA synthetase and modeling of its interaction with tRNA (2013), J. Mol. Biol., 425, 2480-2493.
[O'Donoghue 2011] O'Donoghue, P.; Sheppard, K.; Nureki, O.; Soell, D. Rational design of an evolutionary precursor of glutaminyl-tRNA synthetase (2011), Proc. Natl. Acad. Sci. USA, 108, 20485-20490.
[Chongdar 2014] Chongdar, N.; Dasgupta, S.; Datta, A.B.; Basu, G. Preliminary X-ray crystallographic analysis of an engineered glutamyl-tRNA synthetase from Escherichia coli (2014), Acta Crystallogr. Sect. F, 70, 922-927 .
[Chongdar 2015] Chongdar, N.; Dasgupta, S.; Datta, A.B.; Basu, G. Dispensability of zinc and the putative zinc-binding domain in bacterial glutamyl-tRNA synthetase (2015), Biosci. Rep., 35, e00184 .
[Young 2016] Young, S.K.; Baird, T.D.; Wek, R.C. Translation regulation of the glutamyl-prolyl-tRNA synthetase gene EPRS through bypass of upstream open reading frames with noncanonical initiation codons (2016), J. Biol. Chem., 291, 10824-10835 .
[Hu 2015] Hu, Y.; Guerrero, E.; Keniry, M.; Manrrique, J.; Bullard, J.M. Identification of chemical compounds that inhibit the function of glutamyl-tRNA synthetase from Pseudomonas aeruginosa (2015), J. Biomol. Screen., 20, 1160-1170 .
[Hadd 2014] Hadd, A.; Perona, J.J. Coevolution of specificity determinants in eukaryotic glutamyl- and glutaminyl-tRNA synthetases (2014), J. Mol. Biol., 426, 3619-3633 .
[Lee 2016] Lee, E.Y.; Lee, H.C.; Kim, H.K.; Jang, S.Y.; Park, S.J.; Kim, Y.H.; Kim, J.H.; Hwang, J.; Kim, J.H.; Kim, T.H.; Arif, A.; Kim, S.Y.; Choi, Y.K.; Lee, C.; Lee, C.H.; Jung, J.U.; Fox, P.L.; Kim, S.; Lee, J.S.; Kim, M.H. Infection-specific phosphorylation of glutamyl-prolyl tRNA synthetase induces antiviral immunity (2016), Nat. Immunol., 17, 1252-1262 .
[Blais 2015] Blais, S.P.; Kornblatt, J.A.; Barbeau, X.; Bonnaure, G.; Laguee, P.; Chenevert, R.; Lapointe, J. tRNAGlu increases the affinity of glutamyl-tRNA synthetase for its inhibitor glutamyl-sulfamoyl-adenosine, an analogue of the aminoacylation reaction intermediate glutamyl-AMP mechanistic and evolutionary implications (2015), PLoS ONE, 10, e0121043 .
[Yang 2018] Yang, X.; Li, G.; Tian, Y.; Song, Y.; Liang, W.; Zhang, D. A rice glutamyl-tRNA synthetase modulates early anther cell division and patterning (2018), Plant Physiol., 177, 728-744.